An enzyme

Reaction
ATP + 4-hydroxybenzoate + holo-[4-hydroxyphenylalkanoate synthase] = AMP + diphosphate + 4-hydroxybenzoyl-[4-hydroxyphenylalkanoate synthase] (overall reaction)
(1a) ATP + 4-hydroxybenzoate = 4-hydroxybenzoyl-adenylate + diphosphate
(1b) 4-hydroxybenzoyl-adenylate + holo-[4-hydroxyphenylalkanoate synthase] = AMP + 4-hydroxybenzoyl-[4-hydroxyphenylalkanoate synthase]

Reactions in KEGG
ATP + 4-Hydroxybenzoate + Acyl-carrier protein <=> AMP + Diphosphate + 4-Hydroxybenzoyl-[acp] (R11872)
4-Hydroxybenzoyl-adenylate + Acyl-carrier protein <=> AMP + 4-Hydroxybenzoyl-[acp] (R11873)
ATP + 4-Hydroxybenzoate <=> Diphosphate + 4-Hydroxybenzoyl-adenylate (R11608)

Substrates
ATP; 4-hydroxybenzoate; holo-[4-hydroxyphenylalkanoate synthase]; 4-hydroxybenzoyl-adenylate

Products
AMP; diphosphate; 4-hydroxybenzoyl-[4-hydroxyphenylalkanoate synthase]; 4-hydroxybenzoyl-adenylate

Name of this enzyme: 4-hydroxybenzoate adenylyltransferase FadD22
EC 6.2.1.50
Class: Ligases > Forming carbon-sulfur bonds > Acid-thiol ligases
Systematic name: 4-hydroxybenzoate:holo-[4-hydroxyphenylalkanoate synthase] ligase (AMP-forming)
Also called: fadD22 (gene name); 4-hydroxybenzoate adenylase

Comment
This mycobacterial enzyme participates in the biosynthesis of phenolphthiocerols. Following the substrate's activation by adenylation, it is transferred to an acyl-carrier protein domain within the enzyme, from which it is transferred to EC 2.3.1.261, 4-hydroxyphenylalkanoate synthase.

Orthologs
4-hydroxybenzoate adenylyltransferase (fadD22, K12424)

History
EC 6.2.1.50 created 2017 as EC 2.7.7.98, transferred 2017 to EC 6.2.1.50

References
Simeone R et al. Delineation of the roles of FadD22, FadD26 and FadD29 in the biosynthesis of phthiocerol dimycocerosates and related compounds in Mycobacterium tuberculosis. FEBS J 277:2715-25 (2010) PMID:20553505
Vergnolle O et al. Biosynthesis of cell envelope-associated phenolic glycolipids in Mycobacterium marinum. J Bacteriol 197:1040-50 (2015) PMID:25561717
